Curated chemical-gene interactions, Comparative Toxicogenomics Database
Organism: Danio rerio

The compound results in increased expression of mRNA:
- il1b, tnfa (PMID 28484691)

Compound: fenugreek seed meal (MeSH C056164)
